rag1 (ZFIN:ZDB-GENE-990415-234)
GO-CAM causal activity model. Organism: Danio rerio.

Annotated activities:
- rag1 has magnesium ion binding [PMID 26548953]
- rag1 acts causally upstream of or within somatic diversification of immune receptors via germline recombination within a single locus [PMID 28790360]
- rag1 acts causally upstream of or within protein-DNA complex assembly [PMID 26548953]
- rag1 acts causally upstream of or within V(D)J recombination [PMID 30061602]
- rag1 has protein binding; input rag1; input rag2 [PMID 26548953]
- rag1 has sequence-specific DNA binding; input rag1; input rag2 [PMID 26548953]
Other statements:
- V(D)J recombination
- rag1 (contributes to double-stranded DNA endonuclease activity) [PMID 30061602]
- rag1 (part of DNA recombinase complex) [PMID 26548953]
- rag1 (part of endodeoxyribonuclease complex) [PMID 30061602]